Organism: Polaromonas sp. (strain JS666 / ATCC BAA-500)

Member: Acyl carrier protein, gene acpP (Bpro_3646), UniProt Q126J2
  Location: Cytoplasm
  Function: Carrier of the growing fatty acid chain in fatty acid biosynthesis.
  Evidence for the pathway: by sequence model
Member: Beta-ketoacyl-[acyl-carrier-protein] synthase III, gene fabH (Bpro_3650), UniProt Q126I8, EC 2.3.1.180
  malonyl-[ACP] + acetyl-CoA + H(+) = 3-oxobutanoyl-[ACP] + CO2 + CoA [RHEA:12080]
  Location: Cytoplasm
  Evidence for the pathway: by sequence model

Pathway: fatty acid biosynthesis (lipid metabolism) in Polaromonas sp. (strain JS666 / ATCC BAA-500).
